mir146 fam (mir146 family)
Signalling relations curated in SPIKE. Organism: Homo sapiens.

- Family with members: MIR146B, MIR146A
- Downstream: mir146 fam inhibits (-) IRAK1 by mrna stability [Ma 2011, PMID 21502305] [Hou 2009, PMID 19596990]
- Downstream: mir146 fam inhibits (-) TRAF6 by mrna stability [Ma 2011, PMID 21502305] [Taganov 2006, PMID 16885212]